Drug group: Tiaramide
KEGG drug group DG01298

Class:
* Anti-inflammatory
* DG01504  Nonsteroidal anti-inflammatory drug (NSAID)

Members:
* D08592  Tiaramide (INN)
* D01341  Tiaramide hydrochloride (JP19/USAN)  <JP>
